EC 2.3.1.268: ethanol O-acetyltransferase

Other names: ethanol acetyltransferase
Class: Transferases (EC 2.-.-.-) > Acyltransferases (EC 2.3.-.-) > Transferring groups other than amino-acyl groups (EC 2.3.1.-)
Reaction catalysed:
- ethanol + acetyl-CoA = ethyl acetate + CoA
Rhea reactions: ethanol + acetyl-CoA = ethyl acetate + CoA (RHEA:55972)
Comments:
- The enzyme, characterized from the yeast Wickerhamomyces anomalus, is responsible for most ethyl acetate synthesis in known ethyl acetate-producing yeasts.
- It is only distantly related to enzymes classified as EC 2.3.1.84.
- The enzyme also possesses thioesterase and esterase activities, which are inhibited by high ethanol concentrations.

Swiss-Prot proteins (13 in 12 organisms):
- Actinidia chinensis var. chinensis (Chinese soft-hair kiwi): AT9 (A0A2R6PLK2)
- Actinidia deliciosa (Kiwi): AT9 (P0DO25)
- Actinidia eriantha (Velvet vine) (Actinidia fulvicoma var. lanata): AT9 (A0A068BIF1)
- Eremothecium cymbalariae (strain CBS 270.75 / DBVPG 7215 / KCTC 17166 / NRRL Y-17582) (Yeast): EAT1 (G8JVR4)
- Hanseniaspora uvarum (Yeast) (Kloeckera apiculata): EAT1 (A0A1E5RUL9), EAT2 (A0A1E5RIW9)
- Kluyveromyces lactis (strain ATCC 8585 / CBS 2359 / DSM 70799 / NBRC 1267 / NRRL Y-1140 / WM37) (Yeast) (Candida sphaerica): EAT1 (Q6CLY8)
- Kluyveromyces marxianus (strain DMKU3-1042 / BCC 29191 / NBRC 104275) (Yeast) (Candida kefyr): EAT1 (W0T4A7)
- Petasospora fabianii (Yeast) (Hansenula fabianii): EAT1 (A0A061B0Q2)
- Saccharomyces cerevisiae (strain ATCC 204508 / S288c) (Baker's yeast): EAT1 (P53208)
- Wickerhamomyces anomalus (Yeast) (Hansenula anomala): EAT1 (A0A1E3P8S6)
- Wickerhamomyces ciferrii (Yeast) (Pichia ciferrii): EAT1 (K0KPV8)
- Williopsis jadinii (Torula yeast) (Cyberlindnera jadinii): EAT1 (A0A1E4S2P1)
